Reaction: H+ + H2O + (E)-2-((N-Methylformamido)methylene)succinate <-> H+ + CO2 + Formate + Methylamine + Succinate semialdehyde (SABIO-RK)

Acinetobacter baylyi: enzyme, tgnD (Q6F9F4). Source: Elucidation of the trigonelline degradation pathway reveals previously undescribed enzymes and metabolites (PMID 29686076).
  H+ + H2O + (E)-2-((N-Methylformamido)methylene)succinate => Succinate semialdehyde + Formate + Methylamine + H+ + CO2; rate law Michaelis-Menten; recombinant; 25 °C; kcat/Km((E)-2-((N-Methylformamido)methylene)succinate) 5e+05 M^-1 s^-1, kcat 112.3 ± 11.1 s^-1, Km((E)-2-((N-Methylformamido)methylene)succinate) 0.000222 ± 5e-05 M